Pathway: tRNA modification
Organism: Azoarcus olearius

Class: tRNA modification

Member: tRNA-cytidine(32) 2-sulfurtransferase, gene ttcA (azo0485), UniProt A1K2P7, EC 2.8.1.-
  cytidine(32) in tRNA + S-sulfanyl-L-cysteinyl-[cysteine desulfurase] + AH2 + ATP => 2-thiocytidine(32) in tRNA + L-cysteinyl-[cysteine desulfurase] + A + AMP + diphosphate + H(+) [RHEA:57048]
  Cofactors: Mg(2+), [4Fe-4S] cluster
  Location: Cytoplasm
  Evidence for the pathway: by sequence model
